Malondialdehyde (part 3 of 14)
Rattus norvegicus, Comparative Toxicogenomics Database, MeSH D008315

- MALT1 protein inhibits the reaction [Micafungin inhibits the reaction [[Doxorubicin results in increased detection of oxidative stress] which results in increased abundance of Malondialdehyde]], in Myocytes, Cardiac, Cell Line (PMID 39089415)
- [[manganese chloride results in increased abundance of Manganese] which results in increased detection of oxidative stress] which results in increased abundance of Malondialdehyde, in Hippocampus (PMID 38129942)
- [[manganese chloride results in increased abundance of Manganese] which results in increased detection of oxidative stress] which results in increased abundance of Malondialdehyde, in Plasma (PMID 38129942)
- [Matrines results in increased detection of oxidative stress] which results in increased abundance of Malondialdehyde, in Kidney Tubules, Proximal, Epithelial Cells, Cell Line (PMID 37075934)
- Melatonin inhibits the reaction [[Monocrotaline results in increased detection of oxidative stress] which results in increased abundance of Malondialdehyde], in Liver (PMID 37350538)
- Melatonin inhibits the reaction [[[sodium arsenite results in increased abundance of Arsenic] which results in increased detection of oxidative stress] which results in increased abundance of Malondialdehyde], in Liver (PMID 38229313)
- [Mercuric Chloride results in increased detection of oxidative stress] which results in increased abundance of Malondialdehyde, in Testis (PMID 39096083)
- [[metanil yellow co-treated with malachite green co-treated with sudan III] results in increased detection of oxidative stress] which results in increased abundance of Malondialdehyde, in Frontal Lobe (PMID 37813177)
- [metanil yellow results in increased detection of oxidative stress] which results in increased abundance of Malondialdehyde, in Frontal Lobe (PMID 37813177)
- [metanil yellow results in increased detection of oxidative stress] which results in increased abundance of Malondialdehyde, in Hippocampus (PMID 37813177)
- Metformin inhibits the reaction [[Chlorpyrifos results in increased detection of oxidative stress] which results in increased abundance of Malondialdehyde], in Brain (PMID 35448458)
- Metformin inhibits the reaction [[[Dietary Fats co-treated with Sucrose] results in increased detection of oxidative stress] which results in increased abundance of Malondialdehyde], in Kidney (PMID 39986364)
- Metformin inhibits the reaction [[Streptozocin results in increased detection of oxidative stress] which results in increased abundance of Malondialdehyde], in Kidney (PMID 38602238)
- [Methionine co-treated with Betaine co-treated with Choline co-treated with Folic Acid] inhibits the reaction [[Carbon Tetrachloride results in increased detection of oxidative stress] which results in increased abundance of Malondialdehyde], in Liver (PMID 39736447)
- Methionine promotes the reaction [[Diethylnitrosamine results in increased detection of oxidative stress] which results in increased abundance of Malondialdehyde], in Liver (PMID 38367245)
- [Methotrexate results in increased detection of oxidative stress] which results in increased abundance of Malondialdehyde, in Hippocampus (PMID 37341015)
- [Methotrexate results in increased detection of oxidative stress] which results in increased abundance of Malondialdehyde, in Kidney (PMID 33530773, 37312617)
- [Methotrexate results in increased detection of oxidative stress] which results in increased abundance of Malondialdehyde, in Ovary (PMID 37866152)
- [Methotrexate results in increased detection of oxidative stress] which results in increased abundance of Malondialdehyde, in Liver (PMID 33530773, 39988050)
- [Methotrexate results in increased detection of oxidative stress] which results in increased abundance of Malondialdehyde, in Testis (PMID 32666843)
- [Methylmercury Compounds results in increased detection of oxidative stress] which results in increased abundance of Malondialdehyde, in Brain (PMID 35373622)
- Micafungin inhibits the reaction [[Doxorubicin results in increased detection of oxidative stress] which results in increased abundance of Malondialdehyde], in Myocytes, Cardiac, Cell Line (PMID 39089415)
- MIR134 inhibits the reaction [Dexmedetomidine inhibits the reaction [[Hydrogen Peroxide results in increased detection of oxidative stress] which results in increased abundance of Malondialdehyde]], in PC12 Cells (PMID 34121490)
- MIR136 promotes the reaction [[Paraquat results in increased detection of oxidative stress] which results in increased abundance of Malondialdehyde], in PC12 Cells (PMID 35236239)
- MIR186 inhibits the reaction [OIP5-AS1 inhibits the reaction [[Isoflurane results in increased detection of oxidative stress] which results in increased abundance of Malondialdehyde]], in Hippocampus (PMID 36000339)
- MIR190A inhibits the reaction [[Sevoflurane results in increased detection of oxidative stress] which results in increased abundance of Malondialdehyde], in Hippocampus (PMID 37041698)
- [Monocrotaline results in increased detection of oxidative stress] which results in increased abundance of Malondialdehyde, in Liver (PMID 37350538)
- morin inhibits the reaction [[Cadmium results in increased detection of oxidative stress] which results in increased abundance of Malondialdehyde], in Liver (PMID 38238535)
- [Morphine results in increased detection of oxidative stress] which results in increased abundance of Malondialdehyde, in Hippocampus (PMID 32129083)
- morroniside inhibits the reaction [[Hydrogen Peroxide results in increased detection of oxidative stress] which results in increased abundance of Malondialdehyde], in Granulosa Cells, Cells, Cultured (PMID 32954801)
- naringenin inhibits the reaction [[lead acetate results in increased detection of oxidative stress] which results in increased abundance of Malondialdehyde], in Testis (PMID 36807407)
- naringin inhibits the reaction [[Oxaliplatin results in increased detection of oxidative stress] which results in increased abundance of Malondialdehyde], in Kidney (PMID 38037725)
- naringin inhibits the reaction [[Oxaliplatin results in increased detection of oxidative stress] which results in increased abundance of Malondialdehyde], in Liver (PMID 38037725)
- necrostatin-1 inhibits the reaction [[Doxorubicin affects detection of oxidative stress] which results in increased abundance of Malondialdehyde], in Heart (PMID 35137609)
- NFE2L2 protein affects the reaction [[Matrines results in increased detection of oxidative stress] which results in increased abundance of Malondialdehyde], in Kidney Tubules, Proximal, Epithelial Cells, Cell Line (PMID 37075934)
- NG-Nitroarginine Methyl Ester inhibits the reaction [Arginine inhibits the reaction [[Indomethacin results in increased detection of oxidative stress] which results in increased abundance of Malondialdehyde]], in Gastric Mucosa (PMID 37483153)
- Nicorandil inhibits the reaction [[Arsenic Trioxide results in increased detection of oxidative stress] which results in increased abundance of Malondialdehyde], in Lung (PMID 38741475)
- Nicorandil inhibits the reaction [[Methotrexate results in increased detection of oxidative stress] which results in increased abundance of Malondialdehyde], in Testis (PMID 32666843)
- [Nicotine results in increased detection of oxidative stress] which results in increased abundance of Malondialdehyde, in Liver (PMID 38229321)
- Nifedipine inhibits the reaction [[Iohexol results in increased detection of oxidative stress] which results in increased abundance of Malondialdehyde], in Serum (PMID 36207783)
- norwogonin inhibits the reaction [[Oxygen deficiency results in increased detection of oxidative stress] which results in increased abundance of Malondialdehyde], in PC12 Cells (PMID 33413359)
- OIP5-AS1 inhibits the reaction [[Isoflurane results in increased detection of oxidative stress] which results in increased abundance of Malondialdehyde], in Hippocampus (PMID 36000339)
- OTUD7B protein inhibits the reaction [[Doxorubicin results in increased detection of oxidative stress] which results in increased abundance of Malondialdehyde], in Myocytes, Cardiac, Cells, Cultured (PMID 36639017)
- [Oxaliplatin results in increased detection of oxidative stress] which results in increased abundance of Malondialdehyde, in Kidney (PMID 38037725)
- [Oxaliplatin results in increased detection of oxidative stress] which results in increased abundance of Malondialdehyde, in Liver (PMID 38037725)
- [Oxygen deficiency results in increased detection of oxidative stress] which results in increased abundance of Malondialdehyde, in PC12 Cells (PMID 33413359)
- pachymic acid inhibits the reaction [[Bleomycin results in increased detection of oxidative stress] which results in increased abundance of Malondialdehyde], in Lung (PMID 37163307)
- [Paclitaxel results in increased detection of oxidative stress] which results in increased abundance of Malondialdehyde, in Sciatic Nerve (PMID 35662665)
- [Paclitaxel results in increased detection of oxidative stress] which results in increased abundance of Malondialdehyde, in Testis (PMID 37949423)
- [Paraquat results in increased detection of oxidative stress] which results in increased abundance of Malondialdehyde, in PC12 Cells (PMID 35236239)
- parthenolide inhibits the reaction [[Paclitaxel results in increased detection of oxidative stress] which results in increased abundance of Malondialdehyde], in Testis (PMID 37949423)
- p-coumaric acid inhibits the reaction [[bisphenol A results in increased detection of oxidative stress] which results in increased abundance of Malondialdehyde], in Testis (PMID 38513920)
- p-coumaric acid inhibits the reaction [[Dust results in increased detection of oxidative stress] which results in increased abundance of Malondialdehyde], in Liver (PMID 37183931)
- [Pentylenetetrazole results in increased detection of oxidative stress] which results in increased abundance of Malondialdehyde, in Hippocampus (PMID 34266355)
- [perfluorooctane sulfonic acid results in increased detection of oxidative stress] which results in increased abundance of Malondialdehyde, in Liver (PMID 39894534)
- Permethrin promotes the reaction [[Dietary Fats results in increased detection of oxidative stress] which results in increased abundance of Malondialdehyde], in Heart (PMID 34224971)
- [Permethrin results in increased detection of oxidative stress] which results in increased abundance of Malondialdehyde, in Heart (PMID 34224971)
- Phosphocreatine inhibits the reaction [[Doxorubicin results in increased detection of oxidative stress] which results in increased abundance of Malondialdehyde], in Kidney (PMID 39043266)
- pinostrobin inhibits the reaction [[Azoxymethane results in increased detection of oxidative stress] which results in increased abundance of Malondialdehyde], in Colon (PMID 38078205)
- pinostrobin inhibits the reaction [[Methotrexate results in increased detection of oxidative stress] which results in increased abundance of Malondialdehyde], in Ovary (PMID 37866152)
- Pioglitazone inhibits the reaction [[Doxorubicin results in increased detection of oxidative stress] which results in increased abundance of Malondialdehyde], in Kidney (PMID 36988379)
- Pioglitazone promotes the reaction [Fenofibrate inhibits the reaction [[Doxorubicin results in increased detection of oxidative stress] which results in increased abundance of Malondialdehyde]], in Kidney (PMID 36988379)
- Plant Extracts inhibits the reaction [[imidacloprid results in increased detection of oxidative stress] which results in increased abundance of Malondialdehyde], in Spleen (PMID 35398170)
- Plant Extracts inhibits the reaction [[imidacloprid results in increased detection of oxidative stress] which results in increased abundance of Malondialdehyde], in Thymus Gland (PMID 35398170)
- [[Potassium Dichromate results in increased abundance of chromium hexavalent ion] which results in increased detection of oxidative stress] which results in increased abundance of Malondialdehyde, in Testis (PMID 36849043)
- procyanidin B2 inhibits the reaction [[Methotrexate results in increased detection of oxidative stress] which results in increased abundance of Malondialdehyde], in Liver (PMID 39988050)
- [propionic acid results in increased detection of oxidative stress] which results in increased abundance of Malondialdehyde, in Brain (PMID 33906504)
- protocatechuic acid inhibits the reaction [[Cadmium Chloride results in increased detection of oxidative stress] which results in increased abundance of Malondialdehyde], in Cerebral Cortex (PMID 32392679)
- puag-haad inhibits the reaction [[Doxorubicin results in increased detection of oxidative stress] which results in increased abundance of Malondialdehyde], in Heart (PMID 38997059)
- punicalagin inhibits the reaction [[Isoproterenol results in increased detection of oxidative stress] which results in increased abundance of Malondialdehyde], in Myocardium (PMID 37806379)
- purmorphamine inhibits the reaction [[propionic acid results in increased detection of oxidative stress] which results in increased abundance of Malondialdehyde], in Brain (PMID 33906504)
- pyrvinium inhibits the reaction [Glyburide promotes the reaction [[Isoproterenol results in increased detection of oxidative stress] which results in increased abundance of Malondialdehyde]], in Heart (PMID 35305975)
- pyrvinium inhibits the reaction [[Isoproterenol results in increased detection of oxidative stress] which results in increased abundance of Malondialdehyde], in Heart (PMID 35305975)
- Quercetin inhibits the reaction [[Cadmium results in increased detection of oxidative stress] which results in increased abundance of Malondialdehyde], in Testis (PMID 32347499)
- Quercetin inhibits the reaction [[Diethylhexyl Phthalate results in increased detection of oxidative stress] which results in increased abundance of Malondialdehyde], in Kidney, Mitochondria (PMID 35510228)
- Quercetin inhibits the reaction [[Methotrexate results in increased detection of oxidative stress] which results in increased abundance of Malondialdehyde], in Liver (PMID 39988050)
- Quercetin inhibits the reaction [[Vincristine results in increased detection of oxidative stress] which results in increased abundance of Malondialdehyde], in Liver (PMID 36808657)
- raspberry ketone inhibits the reaction [[Carbon Tetrachloride results in increased detection of oxidative stress] which results in increased abundance of Malondialdehyde] (PMID 37009719)
- [[Reserpine results in increased detection of oxidative stress] which affects lipid catabolic process] which results in increased abundance of Malondialdehyde, in Cerebral Cortex (PMID 28212939)
- [[Reserpine results in increased detection of oxidative stress] which affects lipid catabolic process] which results in increased abundance of Malondialdehyde, in Hippocampus (PMID 28212939)
- [Reserpine results in increased detection of oxidative stress] which results in increased abundance of Malondialdehyde, in Brain (PMID 38229316)
- Resveratrol inhibits the reaction [[acetamiprid results in increased detection of oxidative stress] which results in increased abundance of Malondialdehyde], in Myocardium (PMID 39067744)
- Resveratrol inhibits the reaction [[bisphenol A results in increased detection of oxidative stress] which results in increased abundance of Malondialdehyde], in Liver (PMID 37570835)
- Resveratrol inhibits the reaction [[Carbon Tetrachloride results in increased detection of oxidative stress] which results in increased abundance of Malondialdehyde] (PMID 37009719)
- Resveratrol inhibits the reaction [[chromium hexavalent ion results in increased detection of oxidative stress] which results in increased abundance of Malondialdehyde], in Liver (PMID 35024197)
- Resveratrol inhibits the reaction [MIR136 promotes the reaction [[Paraquat results in increased detection of oxidative stress] which results in increased abundance of Malondialdehyde]], in PC12 Cells (PMID 35236239)
- Resveratrol inhibits the reaction [[Paraquat results in increased detection of oxidative stress] which results in increased abundance of Malondialdehyde], in PC12 Cells (PMID 35236239)
- Riboflavin inhibits the reaction [[Arsenic Trioxide results in increased detection of oxidative stress] which results in increased abundance of Malondialdehyde], in Testis (PMID 34062077)
- Rivaroxaban inhibits the reaction [[Cisplatin results in increased detection of oxidative stress] which results in increased abundance of Malondialdehyde], in Testis (PMID 36122812)
- Rivastigmine inhibits the reaction [[Aluminum Chloride results in increased detection of oxidative stress] which results in increased abundance of Malondialdehyde], in Hippocampus (PMID 34663170)
- Rosmarinic Acid inhibits the reaction [[Tramadol results in increased detection of oxidative stress] which results in increased abundance of Malondialdehyde], in Liver (PMID 39848458)
- Rosmarinic Acid inhibits the reaction [[Tramadol results in increased detection of oxidative stress] which results in increased abundance of Malondialdehyde], in Kidney (PMID 39848458)
- [Rotenone affects detection of oxidative stress] which results in increased abundance of Malondialdehyde, in Brain (PMID 34042043)
- [Rotenone results in increased detection of oxidative stress] which results in increased abundance of Malondialdehyde, in Corpus Striatum (PMID 35187747, 36965781)
- [Rotenone results in increased detection of oxidative stress] which results in increased abundance of Malondialdehyde, in Liver (PMID 35253580)
- [Rotenone results in increased detection of oxidative stress] which results in increased abundance of Malondialdehyde, in Prefrontal Cortex (PMID 36965781)
- [Rotenone results in increased detection of oxidative stress] which results in increased abundance of Malondialdehyde, in Cerebellum (PMID 36965781)
- royal jelly inhibits the reaction [[[Cadmium Chloride results in increased abundance of Cadmium] which results in increased detection of oxidative stress] which results in increased abundance of Malondialdehyde], in Serum (PMID 29527696)
- royal jelly inhibits the reaction [[Fluorides results in increased detection of oxidative stress] which results in increased abundance of Malondialdehyde], in Heart (PMID 34227456)
- [Sevoflurane results in increased detection of oxidative stress] which results in increased abundance of Malondialdehyde, in Hippocampus (PMID 37041698)
- Sildenafil Citrate inhibits the reaction [[[Aluminum Chloride results in increased abundance of Aluminum] which results in increased detection of oxidative stress] which results in increased abundance of Malondialdehyde], in Brain (PMID 32959702)
- Silybin inhibits the reaction [[Zidovudine results in increased detection of oxidative stress] which results in increased abundance of Malondialdehyde], in Liver (PMID 25586000)
- Silymarin affects the reaction [[Acetaminophen results in increased detection of oxidative stress] which results in increased abundance of Malondialdehyde], in Liver (PMID 32909844)
- Silymarin inhibits the reaction [[Carbon Tetrachloride results in increased detection of oxidative stress] which results in increased abundance of Malondialdehyde], in Liver (PMID 38500399)
- SIRT1 protein affects the reaction [[Doxorubicin results in increased detection of oxidative stress] which results in increased abundance of Malondialdehyde], in Myocardium, Cell Line (PMID 37030624)
- Sitagliptin Phosphate inhibits the reaction [[Cadmium results in increased detection of oxidative stress] which results in increased abundance of Malondialdehyde], in Testis (PMID 33453244)
- [[sodium arsenite results in increased abundance of Arsenic] which results in increased detection of oxidative stress] which results in increased abundance of Malondialdehyde, in Kidney (PMID 36822304)
- [[sodium arsenite results in increased abundance of Arsenic] which results in increased detection of oxidative stress] which results in increased abundance of Malondialdehyde, in Liver (PMID 38229313)
- [[sodium arsenite results in increased abundance of Arsenic] which results in increased detection of oxidative stress] which results in increased abundance of Malondialdehyde, in Prostate (PMID 38909693)
- [sodium arsenite results in increased detection of oxidative stress] which results in increased abundance of Malondialdehyde, in Spleen (PMID 37704839)
- [sodium arsenite results in increased detection of oxidative stress] which results in increased abundance of Malondialdehyde, in Thymus Gland (PMID 37704839)
- [Sodium Nitrite results in increased detection of oxidative stress] which results in increased abundance of Malondialdehyde, in Lung (PMID 33030083)
- [Sodium Nitrite results in increased detection of oxidative stress] which results in increased abundance of Malondialdehyde, in Salivary Glands (PMID 33030083)
- Sodium Selenite inhibits the reaction [[[lead chloride co-treated with Cadmium Chloride co-treated with Mercuric Chloride co-treated with sodium arsenite] results in increased detection of oxidative stress] which results in increased abundance of Malondialdehyde], in Cerebral Cortex (PMID 36646412)
- [Sorafenib co-treated with Methionine] promotes the reaction [[Diethylnitrosamine results in increased detection of oxidative stress] which results in increased abundance of Malondialdehyde], in Liver (PMID 38367245)
- [Streptozocin results in increased detection of oxidative stress] which results in increased abundance of Malondialdehyde, in Testis (PMID 35187753, 38047382)
- [Streptozocin results in increased detection of oxidative stress] which results in increased abundance of Malondialdehyde, in Myocardium (PMID 36650709)
- [Streptozocin results in increased detection of oxidative stress] which results in increased abundance of Malondialdehyde, in Brain (PMID 25669659)
- [Streptozocin results in increased detection of oxidative stress] which results in increased abundance of Malondialdehyde, in Kidney (PMID 38602238)
- [sudan III results in increased detection of oxidative stress] which results in increased abundance of Malondialdehyde, in Frontal Lobe (PMID 37813177)
- [Sunitinib results in increased detection of oxidative stress] which results in increased abundance of Malondialdehyde (PMID 32677474)
- syringic acid inhibits the reaction [[Mercuric Chloride results in increased detection of oxidative stress] which results in increased abundance of Malondialdehyde], in Testis (PMID 39096083)
- Taurine inhibits the reaction [[aluminum phosphide results in increased detection of oxidative stress] which results in increased abundance of Malondialdehyde], in Heart (PMID 34139304)
- taxifolin inhibits the reaction [[Rotenone results in increased detection of oxidative stress] which results in increased abundance of Malondialdehyde], in Corpus Striatum (PMID 35187747)
- [Tetrachlorodibenzodioxin results in increased detection of oxidative stress] which results in increased abundance of Malondialdehyde, in Testis (PMID 32031418)
- theanine inhibits the reaction [[Carbon Tetrachloride results in increased detection of oxidative stress] which results in increased abundance of Malondialdehyde], in Liver (PMID 25852135)
- [Thioacetamide results in increased detection of oxidative stress] which results in increased abundance of Malondialdehyde, in Liver (PMID 32840391, 34155936, 39489394)
- [[Thioctic Acid co-treated with High Fructose Corn Syrup] affects detection of oxidative stress] which results in decreased abundance of Malondialdehyde, in Heart (PMID 25825413)
- Thioctic Acid inhibits the reaction [[Cytarabine results in increased detection of oxidative stress] which results in increased abundance of Malondialdehyde], in Placenta (PMID 33225757)
- Thioctic Acid inhibits the reaction [[Cytarabine results in increased detection of oxidative stress] which results in increased abundance of Malondialdehyde], in Fetus (PMID 33225757)
- Thioctic Acid inhibits the reaction [[Streptozocin results in increased detection of oxidative stress] which results in increased abundance of Malondialdehyde], in Kidney (PMID 38602238)
- Thymol inhibits the reaction [[imidacloprid results in increased detection of oxidative stress] which results in increased abundance of Malondialdehyde], in Testis (PMID 34171690)
- Topiramate inhibits the reaction [[Pentylenetetrazole results in increased detection of oxidative stress] which results in increased abundance of Malondialdehyde], in Hippocampus (PMID 34266355)
- [Tramadol results in increased detection of oxidative stress] which results in increased abundance of Malondialdehyde, in Liver (PMID 39848458)
- [Tramadol results in increased detection of oxidative stress] which results in increased abundance of Malondialdehyde, in Kidney (PMID 39848458)
- [Trichloroacetic Acid results in increased detection of oxidative stress] which results in increased abundance of Malondialdehyde, in Liver (PMID 34794354)
- Trimetazidine inhibits the reaction [[Paclitaxel results in increased detection of oxidative stress] which results in increased abundance of Malondialdehyde], in Sciatic Nerve (PMID 35662665)
- Ursodeoxycholic Acid inhibits the reaction [[Thioacetamide results in increased detection of oxidative stress] which results in increased abundance of Malondialdehyde], in Liver (PMID 34155936)
- [Vincristine results in increased detection of oxidative stress] which results in increased abundance of Malondialdehyde, in Sciatic Nerve (PMID 34939713)
- [Vincristine results in increased detection of oxidative stress] which results in increased abundance of Malondialdehyde, in Liver (PMID 36808657)
- vinpocetine inhibits the reaction [[Acrylamide results in increased detection of oxidative stress] which results in increased abundance of Malondialdehyde], in Kidney (PMID 38348719)
- vinpocetine inhibits the reaction [[Doxorubicin results in increased detection of oxidative stress] which results in increased abundance of Malondialdehyde], in Heart (PMID 36270296)
- vinpocetine inhibits the reaction [[Fluoxetine results in increased detection of oxidative stress] which results in increased abundance of Malondialdehyde], in Liver (PMID 34669537)
- vinpocetine inhibits the reaction [[Rotenone results in increased detection of oxidative stress] which results in increased abundance of Malondialdehyde], in Prefrontal Cortex (PMID 36965781)
- vinpocetine inhibits the reaction [[Rotenone results in increased detection of oxidative stress] which results in increased abundance of Malondialdehyde], in Cerebellum (PMID 36965781)
- vinpocetine inhibits the reaction [[Rotenone results in increased detection of oxidative stress] which results in increased abundance of Malondialdehyde], in Corpus Striatum (PMID 36965781)
- vinpocetine inhibits the reaction [[Thioacetamide results in increased detection of oxidative stress] which results in increased abundance of Malondialdehyde], in Liver (PMID 32840391)
- Vitamin E inhibits the reaction [[Diethylhexyl Phthalate results in increased detection of oxidative stress] which results in increased abundance of Malondialdehyde], in Kidney, Mitochondria (PMID 35510228)
- Vitamin E inhibits the reaction [[Doxorubicin results in increased detection of oxidative stress] which results in increased abundance of Malondialdehyde], in Heart (PMID 38997059)
- wogonin inhibits the reaction [[[Cadmium Chloride results in increased abundance of Cadmium] which results in increased detection of oxidative stress] which results in increased abundance of Malondialdehyde], in Testis (PMID 32781062)
- xanthone inhibits the reaction [[Isoproterenol results in increased detection of oxidative stress] which results in increased abundance of Malondialdehyde], in Heart (PMID 36414029)
- [yttrium chloride results in increased detection of oxidative stress] which results in increased abundance of Malondialdehyde, in Embryo, Mammalian, Myocytes, Cardiac, Cell Line (PMID 35088107)
- [Zidovudine results in increased detection of oxidative stress] which results in increased abundance of Malondialdehyde, in Liver (PMID 25586000)
